Relations of Homo sapiens NBEAP3 in Comparative Toxicogenomics Database, through Pathway Commons

NBEAP3 is affected by methylparaben [PMID 31745603].